# High-throughput cluster 275
Organism: Saccharomyces cerevisiae S288C
Source: YHTP2008, clusters from affinity purification and mass spectrometry

Subunits:
- YAE1
- YNL260C